Pathway: (R)-pantothenate biosynthesis
Organism: Bacillus anthracis (strain CDC 684 / NRRL 3495)

Class: Cofactor biosynthesis

Sub-pathway: (R)-pantoate from 3-methyl-2-oxobutanoate
Step 1 of 2: 3-methyl-2-oxobutanoate hydroxymethyltransferase, gene panB (BAMEG_3033), UniProt C3L8Q0, EC 2.1.2.11
  (6R)-5,10-methylene-5,6,7,8-tetrahydrofolate + 3-methyl-2-oxobutanoate + H2O = 2-dehydropantoate + (6S)-5,6,7,8-tetrahydrofolate [RHEA:11824]
  Cofactors: Mg(2+)
  Location: Cytoplasm
  Function: Catalyzes the reversible reaction in which hydroxymethyl group from 5,10-methylenetetrahydrofolate is transferred onto alpha-ketoisovalerate to form ketopantoate.
  Evidence for the pathway: by sequence model

Sub-pathway: beta-alanine from L-aspartate
Step 1 of 1: Aspartate 1-decarboxylase, gene panD (BAMEG_3031), UniProt C3L8P8, EC 4.1.1.11
  L-aspartate + H(+) = beta-alanine + CO2 [RHEA:19497]
  Cofactors: pyruvate
  Location: Cytoplasm
  Evidence for the pathway: by sequence model

Sub-pathway: (R)-pantothenate from (R)-pantoate and beta-alanine
Step 1 of 1: Pantothenate synthetase, gene panC (BAMEG_3032), UniProt C3L8P9, EC 6.3.2.1
  (R)-pantoate + beta-alanine + ATP = (R)-pantothenate + AMP + diphosphate + H(+) [RHEA:10912]
  Location: Cytoplasm
  Evidence for the pathway: by sequence model
